# SNRPB
Type: protein
Organism: Homo sapiens
Identifier: P14678
Protein name: Small nuclear ribonucleoprotein-associated proteins B and B'

Targets:
- SNRPB is a component of U1 snRNP complex (complex). PMID 30765414
- SNRPB is a component of U2 snRNP complex (complex). PMID 30765414
- SNRPB is a component of U4/U6.U5 snRNP complex (complex). PMID 30765414